Mir210 (MGI:MGI:2676886)
GO-CAM causal activity model. Organism: Mus musculus.

Annotated activities:
- Mir210 acts causally upstream of or within negative regulation of activin receptor signaling pathway [direct assay: PMID 19520079]
- Mir210 acts causally upstream of or within positive regulation of osteoblast differentiation [direct assay: PMID 19520079]
- Mir210 acts causally upstream of or within cellular response to leukemia inhibitory factor [expression pattern: PMID 20439489]
- Mir210 acts causally upstream of or within BMP signaling pathway [direct assay: PMID 19520079]
- Mir210 acts causally upstream of or within cellular response to lipopolysaccharide [direct assay: PMID 21247879]